MIBiG BGC0000741: capsular polysaccharide

Organism: Streptococcus agalactiae (NCBI taxon 1311)
Biosynthetic class: saccharide
Locus: AF332896.1
Annotation: completeness unknown, quality questionable.

Compounds
- capsular polysaccharide: C49H82N2O39, 1322.4495 Da; SMILES CC(=O)N[C@@H]1[C@H](C[C@@](O[C@H]1[C@@H]([C@@H](CO)O)O)(C(=O)O)O[C@H]2[C@H]([C@H](O[C@H]([C@@H]2O)O[C@@H]3[C@H](O[C@@H]([C@@H]([C@H]3O)NC(=O)C)OC[C@@H]4[C@H]([C@@H]([C@H]([C@H](O4)O[C@H]5[C@H](O[C@H]([C@@H]([C@H]5O[C@H]6[C@@H]([C@H]([C@@H]([C@H](O6)CO)O)O)O)O)O[C@@H]7[C@H](O[C@H]([C@@H]([C@H]7O)O)O)CO)CO)O)O)O)CO)CO)O)O; database ids pubchem:3083207

Genes, in cluster order
- cpsD (AAL57071.1; 41 aa, + strand): CpsD
- cpsE (AAL57072.1; 449 aa, + strand): CpsE. predicted role: biosynthetic, additional; domains Bac_transf
- cpsF (AAL57073.1; 149 aa, + strand): CpsF
- cpsG (AAL57074.1; 157 aa, + strand): CpsG. predicted role: biosynthetic, additional; domains Glyco_tran_28_C
- cpsIaH (AAL57075.1; 381 aa, + strand): CpsIaH
- cpsI (AAL57076.1; 322 aa, + strand): CpsI. predicted role: biosynthetic, additional; domains Glycos_transf_2
- cpsJ (AAL57077.1; 52 aa, + strand): CpsJ. predicted role: biosynthetic, additional; domains Glycos_transf_2

References: PMID 11773119